Possible Homo sapiens genes, matched automatically to the figure's text: FAS, TRADD, FADD, NLRC4, RIPK1, TRAF2, NLRP3, BID, BAX, RIPK3, MLKL, GSDMD

Caption: Pro-apoptotic (e.g., BAX, BAK, Bid) and anti-apoptotic factors (e.g., BCL-2, BCL-XL, MCL-1) control the intrinsic apoptosis pathway. When only BH3 proteins are activated in the pro-apoptotic members, BAX and BAK induce MOMP, leading to the release of Cyc.C and the formation of an apoptosome with Apaf-1, which in turn activates caspase-9. The extrinsic pathway, mediated mainly by death receptors and their ligands, results in the formation of the DISC, which activates pro-caspase-8. A cascade of apoptotic processes is triggered by the activation of downstream caspase-3 and -7 by both caspase-8 and -9. In the classical pathway of pyroptosis, inflammatory sensors, such as NLRP3, recruit ASC upon various stimuli to promote pro-caspase-1 activation, thereby further facilitating the assembly of the inflammasome and the activation of caspase-1. Activated caspase-1 cleaves GSDMD and pro-caspase-1, which forms the GSDMD pore and promotes the release of inflammatory factors. The nonclassical pathway involves LPS in the cytoplasm, activating caspase-4/5/11 and cleaving GSDMD to initiate pyroptosis. Necroptosis typically involves the TNF signaling pathway. Complex I, composed of TRADD, TRAF2, RIPK1, the cellular inhibitors of apoptosis (cIAPs), and the linear ubiquitin chain assembly complex (LUBAC), can promote NF-кB signaling. After that, FADD and TRADD are recruited to form complex IIa with caspase-8 and RIPK1. When caspase-8 is inhibited, RIPK1, RIPK3, and MLKL are phosphorylated successively, resulting in the formation of the necrosome (complex III). The MLKL pore is formed when MLKL oligomerizes and moves to the plasma
Paper: PANoptosis: bridging apoptosis, pyroptosis, and necroptosis in cancer progression and treatment. Jie Gao, et al. Cancer Gene Ther. 2024 Mar 29;31(7). PMC11257964, F1
Pathway figure: Molecular machinery of apoptosis, pyroptosis, and necroptosis
